Olfr483 (MGI:MGI:3030317)
Organism: Mus musculus
Type: Gene Ontology causal activity model

Annotated activities:
- Or5p59 acts causally upstream of or within sensory perception of smell [sequence alignment: PMID 14611657]
- Or5p59 acts causally upstream of or within G protein-coupled receptor signaling pathway [sequence alignment: PMID 14611657]
- Or5p59 has olfactory receptor activity [sequence alignment: PMID 14611657]
Other statements:
- Or5p59 (located in membrane) [sequence alignment: PMID 14611657]